# Bpro_5109 - Comamonadaceae

Organism: Comamonadaceae
Source: RegPrecise 3
Regulator type: Transcription factor
Regulation mode: repressor
Genomes: Polaromonas sp. JS666 (3 genes); Verminephrobacter eiseniae EF01-2 (9 genes)
Most common sites: ACGTGAATACGTATTCACAG, TTATGACTACGTATTCAAAA, AAATGACTACGAATACATTT

Regulated gene orthologs, most conserved first:
- Bpro_5109 (Predicted transcriptional regulator, LacI family): 2 of 2 genomes (Bpro_5109, Veis_4515)
- Veis_4522 (Putative membrane protein): 2 of 2 genomes (Bpro_5110, Veis_4522)
- Veis_4523 (Putative dehydratase): 2 of 2 genomes (Bpro_5111, Veis_4523)
- Veis_4516 (Predicted sugar ABC transporter, substrate-binding protein): 1 of 2 genomes (Veis_4516)
- Veis_4517 (Predicted sugar ABC transporter, permease protein 1): 1 of 2 genomes (Veis_4517)
- Veis_4518 (Predicted sugar ABC transporter, permease protein 2): 1 of 2 genomes (Veis_4518)
- Veis_4519 (Predicted oxidoreductase): 1 of 2 genomes (Veis_4519)
- Veis_4520 (Predicted dehydrogenase): 1 of 2 genomes (Veis_4520)
- Veis_4521 (Predicted sugar ABC transporter, ATP-binding protein): 1 of 2 genomes (Veis_4521)

Biological process: Sugar utilization
Regulator family: LacI
